Schematic diagram depicting the anti-PCa mechanism of C10
A novel 3’,5’-diprenylated chalcone induces concurrent apoptosis and GSDME-dependent pyroptosis through activating PKCδ/JNK signal in prostate cancer. Yongqiang Zhang, et al. Aging (Albany NY). 2020 May 31;12(10):9103-9124. PMC7288973, F8

Schematic diagram depicting the anti-PCa mechanism of C10. C10 stimulated the PKCδ/JNK/IL-6 signaling pathway and thus induced crosstalk between apoptosis and GSDME-dependent pyroptosis in PC3 cells. Red arrows: the new signal transduction pathway discovered in our study, whereby PKCδ/JNK/IL-6 lead to concurrent apoptosis and pyroptosis.

Text mining of the figure suggests these Homo sapiens genes: BCL2, BAX, CASP8, CASP3, IL6
